Pathway figure: Her2 signaling pathway in breast cancers
Paper: Darpp-32 and t-Darpp protein products of PPP1R1B: old dogs with new tricks. Arabo Avanes, et al. Biochem Pharmacol. ;160:71-79. PMC6360145, F3
Text mining of the figure suggests these Homo sapiens genes: NRG2, GRB2, KRAS, PDPK1
Text mining of the figure suggests these Mus musculus genes: Nrg2, Grb2, Kras, Pdpk1

Caption: Her2 forms a heterodimer with Her3 (bound to its natural ligand, either heregulin or NRG-2). Productive dimerization causes transphosphorylation of cytoplasmic domains. PI3K binds the cytoplasmic domains and produces phosphatidylinositol (3,4,5)-trisphosphate (PIP3), a small molecule that activates 3-phosphoinositide-dependent protein kinase 1 (PDPK1). PDPK1 phosphorylates AKT at Serine 473, leading to apoptotic evasion and cell survival. t-Darpp and Darpp-32 activates AKT through a mechanism that is not yet clear, likely through PI3K signal strengthening or through another pathway that causes S473 phosphorylation on AKT. Another pathway activated by Her2 is the KRAS pathway. Here GRB2 adaptor protein activates SOS guanine nucleotide exchange protein to replace GDP with GTP on KRAS. KRAS instigates a cascade of phosphorylation reactions starting with RAF and ending in ERK, which binds to transcription factors and activates proliferation genes.
